Uaca (MGI:MGI:1919815)
Organism: Mus musculus
Type: Gene Ontology causal activity model

Annotated activities:
- Uaca acts causally upstream of or within positive regulation of protein import into nucleus [PMID 15271982]
- Uaca acts causally upstream of or within intrinsic apoptotic signaling pathway in response to oxidative stress (occurs in fibroblast) [PMID 15271982]
- Uaca acts causally upstream of or within obsolete positive regulation of cysteine-type endopeptidase activity [PMID 15271982]
- Uaca acts causally upstream of or within response to UV [PMID 15271982]
- Uaca acts causally upstream of or within positive regulation of apoptotic process [PMID 15271982]
- Uaca acts causally upstream of or within negative regulation of inflammatory response [PMID 14961764]
- Uaca acts causally upstream of or within positive regulation of apoptotic process (occurs in preputial gland of male) [PMID 14961764]
- Uaca acts causally upstream of or within intrinsic apoptotic signaling pathway in response to DNA damage (occurs in fibroblast) [PMID 15271982]
- Uaca has protein binding; input Lgals4 [PMID 14961764]
- Uaca has protein binding [PMID 14961764]
- Uaca has protein-macromolecule adaptor activity [PMID 15271982]
- Uaca has transcription regulator inhibitor activity; part of negative regulation of non-canonical NF-kappaB signal transduction [PMID 14961764]
Other statements:
- Uaca (located in cytoplasm) [PMID 12761289]
- Uaca (located in cytoplasm) [PMID 14961764]
- Uaca (located in cytosol (part of fibroblast)) [PMID 15271982]
- Uaca (located in membrane) [PMID 12761289]
- Uaca (located in nuclear envelope) [PMID 12761289]
- Uaca (located in nuclear envelope) [PMID 14961764]
- Uaca (located in nucleus (part of fibroblast)) [PMID 15271982]
- Uaca (located in perinuclear region of cytoplasm) [PMID 15271982]
- Uaca (part of apoptosome (part of fibroblast)) [PMID 15271982]